EC 2.1.1.283, emodin O-methyltransferase (SABIO-RK enzyme)
Other names: EOMT
Class: Transferases > Transferring one-carbon groups > Methyltransferases

Reactions measured:
- S-Adenosyl-L-methionine + Emodin <-> S-Adenosyl-L-homocysteine + Questin